7-cyano-7-deazaguanine biosynthesis in Legionella pneumophila (strain Corby)

Class: Purine metabolism

Member: 7-cyano-7-deazaguanine synthase, gene queC (LPC_3172), UniProt A5II59, EC 6.3.4.20
  7-carboxy-7-carbaguanine + NH4(+) + 2 ATP => 7-cyano-7-carbaguanine + 2 AMP + 2 diphosphate + 2 H(+) [RHEA:27982]
  7-carboxy-7-carbaguanine + ATP + H(+) => 7-carboxyadenylyl-7-carbaguanine + diphosphate [RHEA:85175]
  7-carboxyadenylyl-7-carbaguanine + NH4(+) => 7-amido-7-carbaguanine + AMP + 2 H(+) [RHEA:85179]
  7-amido-7-carbaguanine + ATP => 7-iminomethyladenylyl-7-carbaguanine + diphosphate [RHEA:85183]
  7-iminomethyladenylyl-7-carbaguanine => 7-cyano-7-carbaguanine + AMP + H(+) [RHEA:85187]
  Cofactors: Zn(2+)
  Function: Catalyzes the ATP-dependent conversion of 7-carboxy-7-deazaguanine (CDG) to 7-cyano-7-deazaguanine (preQ(0)).
  Evidence for the pathway: by sequence model
